Curated chemical-gene interactions, Comparative Toxicogenomics Database
Organism: Homo sapiens

The compound results in increased expression of protein:
- AIFM1, BAD, BAX (PMID 32320760)

The compound affects the activity of protein:
- CASP2, CASP8 (PMID 32320760)

The compound results in decreased expression of protein:
- BCL2 (PMID 32320760)

The compound binds to protein:
- KCNH2 (PMID 34058295)

The compound results in decreased expression of mRNA:
- MMP13 (PMID 16148020)

The compound affects the expression of mRNA:
- MR1 (PMID 25811541)

Interactions in context:
- the compound inhibits the reaction [IL1B protein results in increased expression of MMP13 mRNA] (PMID 16148020)
- the compound inhibits the reaction [IL1B protein results in increased secretion of MMP13 protein] (PMID 16148020)
- the compound promotes the reaction [IL1B protein results in increased expression of MMP1 mRNA] (PMID 16148020)
- the compound promotes the reaction [IL1B protein results in increased secretion of MMP1 protein] (PMID 16148020)
- the compound inhibits the reaction [SLC22A2 protein results in increased uptake of 4-(4-dimethylaminostyryl)-1-methylpyridinium] (PMID 21599003)

Effects on cell and tissue processes:
- the compound results in increased apoptotic body, in Cornea, Epithelial Cells, Cells, Cultured (PMID 32320760)
- the compound results in increased apoptotic chromosome condensation, in Cornea, Epithelial Cells, Cells, Cultured (PMID 32320760)
- the compound results in increased apoptotic DNA fragmentation, in Cornea, Epithelial Cells, Cells, Cultured (PMID 32320760)
- the compound results in increased apoptotic process, in Cornea, Epithelial Cells, Cells, Cultured (PMID 32320760)
- [the compound results in increased apoptotic process] which results in increased activity of CASP2 protein, in Cornea, Epithelial Cells, Cells, Cultured (PMID 32320760)
- [the compound results in increased apoptotic process] which results in increased activity of CASP3 protein, in Cornea, Epithelial Cells, Cells, Cultured (PMID 32320760)
- [the compound results in increased apoptotic process] which results in increased activity of CASP8 protein, in Cornea, Epithelial Cells, Cells, Cultured (PMID 32320760)
- [the compound results in increased apoptotic process] which results in increased activity of CASP9 protein, in Cornea, Epithelial Cells, Cells, Cultured (PMID 32320760)
- the compound results in decreased cellular metabolic process, in Cornea, Epithelial Cells, Cells, Cultured (PMID 32320760)
- the compound results in increased chromatin remodeling, in Cornea, Epithelial Cells, Cells, Cultured (PMID 32320760)
- [the compound affects mitotic cell cycle] which results in decreased G2/M transition of mitotic cell cycle, in Cornea, Epithelial Cells, Cells, Cultured (PMID 32320760)
- the compound affects mitotic cell cycle, in Cornea, Epithelial Cells, Cells, Cultured (PMID 32320760)
- [the compound affects mitotic cell cycle] which results in decreased mitotic G1 phase, in Cornea, Epithelial Cells, Cells, Cultured (PMID 32320760)
- [the compound affects mitotic cell cycle] which results in increased mitotic S phase, in Cornea, Epithelial Cells, Cells, Cultured (PMID 32320760)
- the compound results in increased necroptotic process, in Cornea, Epithelial Cells, Cells, Cultured (PMID 32320760)
- [the compound results in increased necroptotic process] which results in decreased activity of CASP2 protein, in Cornea, Epithelial Cells, Cells, Cultured (PMID 32320760)
- [the compound results in increased necroptotic process] which results in decreased activity of CASP8 protein, in Cornea, Epithelial Cells, Cells, Cultured (PMID 32320760)
- [the compound results in increased necroptotic process] which results in increased expression of MLKL protein, in Cornea, Epithelial Cells, Cells, Cultured (PMID 32320760)
- [the compound results in increased necroptotic process] which results in increased expression of RIPK1 protein, in Cornea, Epithelial Cells, Cells, Cultured (PMID 32320760)
- [the compound results in increased necroptotic process] which results in increased expression of RIPK3 protein, in Cornea, Epithelial Cells, Cells, Cultured (PMID 32320760)
- the compound results in increased phosphatidylserine exposure on apoptotic cell surface, in Cornea, Epithelial Cells, Cells, Cultured (PMID 32320760)
- the compound results in increased regulation of blood pressure, in Arteries (PMID 12899586)
- the compound affects regulation of membrane permeability, in Cornea, Epithelial Cells, Cells, Cultured, Cell Membrane (PMID 32320760)
- the compound results in increased vacuole organization, in Cornea, Epithelial Cells, Cells, Cultured, Cytoplasm (PMID 32320760)

Compound: Norfloxacin (MeSH D009643)
